Relations of Homo sapiens LINC01102 in Comparative Toxicogenomics Database, through Pathway Commons

LINC01102 is affected by aflatoxin B1 [PMID 27153756]; benzo[a]pyrene [PMID 27901495]; bisphenol A [PMID 31601247]; permethrin [PMID 37047231]; valproic acid [PMID 27188386]; vorinostat [PMID 27188386].